Pathway figure: Hypothesis for the Role of PLIP1 in Triacylglycerol Biosynthesis.The left panel depicts the wild type, the middle panel the PLIP1 overexpression lines, and the right panel the plip1 mutant
Paper: A Plastid Phosphatidylglycerol Lipase Contributes to the Export of Acyl Groups from Plastids for Seed Oil Biosynthesis. Kun Wang, et al. Plant Cell. 2017 Jul;29(7):1678-1696. PMC5559756, F10

Caption: Hypothesis for the Role of PLIP1 in Triacylglycerol Biosynthesis.The left panel depicts the wild type, the middle panel the PLIP1 overexpression lines, and the right panel the plip1 mutant. The thickness of the arrows indicates the relative fluxes in the three different lines. Reactions or sets of reactions are numbered as follows: (1) In the wild type (left panel), acyl exchange on involving desaturation of acyl groups by FAD2/3 provides one mechanism to introduce polyunsaturated FAs into . (2) A parallel mechanism to introduce PUFAs into involves PLIP1. In the chloroplast, PLIP1 hydrolyzes 18:3/16:1Δ3t- and other 16:1Δ3t-phosphatidylglycerol species at the sn-1 glyceryl position and releases 18:3 (carbon:double bonds) or other acyl groups at the sn-1 position. The released acyl group is exported to the and incorporated into the acyl-CoA pool and . (3) A head group exchange mechanism leads to diacylglycerol (DAG) formation from containing PUFAs. (4) , which accumulates in lipid droplets (LDs), is formed by the action of DAG-acyltransferases, which can introduce additional acyl groups into DAG from the acyl-CoA pool. (5) Phospholipid-DAG acyltransferase provides an additional route for the incorporation of polyunsaturated FAs from into . (6) DAG can also be formed by de novo assembly through the Kennedy pathway, which, however, is thought to play a minor role in the synthesis of TAGs in seeds. In the chloroplast, biosynthesis of and shares the precursor phosphatidic acid (PA), with more PA being shuttled to biosynthesis in the wild type. In PLIP1-OX lines (middle panel), both biosynthesis and degradation are accelerated, resulting in increased export of 18:3 and other acyl groups and their direct incorporation into (reaction 2). Direct incorporation of 18:3 competes with polyunsaturated formation by the acyl-editing pathway of involving FAD2/3 (reaction 1), but leads to increased flux of 18:3 into the end product . As a result of increased turnover in chloroplasts of PLIP1-OX lines, PA is preferably shuttled into biosynthesis, which subsequently reduces its availability for assembly in the plastid visible in changes in the acyl composition. In the plip1 mutant (right panel), the PLIP1-dependent pathway is deficient, resulting in decreased biosynthesis. Without the competing effect of PLIP1 on the acyl exchange reactions and FAD2/3, more 18:1 is converted to 18:3, explaining the altered acyl composition of and other extraplastidic lipids.
